MNXR119188: protein-N(pi)-phosphohistidine--D-galactose phosphotransferase

Reaction: beta-D-galactose [side 1] + an [HPr protein]-Npi-phospho-L-histidine [side 2] + 2 H(+) [side 2] = an [HPr]-L-histidine [side 2] + beta-D-galactose 6-phosphate [side 2]
Mass and charge balanced. Transport between compartments.
Compounds:
- beta-D-galactose (MNXM112; chebi:27667), C6H12O6, charge 0, SMILES OC[C@H]1O[C@@H](O)[C@H](O)[C@@H](O)[C@H]1O
- an [HPr protein]-Npi-phospho-L-histidine (MNXM162243; metacycM:Hpr-pi-phospho-L-histidines), C6H6N3O4P*2, charge -2, SMILES [*]N[C@@H](CC1=CN=CN1P(=O)([O-])[O-])C([*])=O
- H(+) (MNXM1; mnx:PROTON), H, charge 1, SMILES [H+]
- an [HPr]-L-histidine (MNXM162244; metacycM:Hpr-Histidine), C6H7N3O*2, charge 0, SMILES [*]N[C@@H](CC1=CNC=N1)C([*])=O
- beta-D-galactose 6-phosphate (MNXM16292; chebi:41076), C6H13O9P, charge 0, SMILES O=P(O)(O)OC[C@H]1O[C@@H](O)[C@H](O)[C@@H](O)[C@H]1O
EC numbers: 2.7.1.204 (protein-N(pi)-phosphohistidine--D-galactose phosphotransferase)

The same reaction in each source database:
- MetaCyc RXN-15171: an [HPr protein]-Npi-phospho-L-histidine [inside] + beta-D-galactopyranose [outside] => beta-D-galactose 6-phosphate [inside] + an [HPr]-L-histidine [inside]
